# Amplified MET to PI3K signaling pathway
KEGG network element N00260, Homo sapiens
Type: Variant

Definition
MET* -> GAB1 -> PI3K -> PIP3 -> AKT -> MTOR

Steps
1. MET* activates GAB1.
2. GAB1 activates PI3K (PIK3CA, PIK3CB, PIK3CD).
3. PI3K leads to PIP3 (Phosphatidylinositol-3, 4, 5-trisphosphate).
4. PIP3 activates AKT (AKT1, AKT2, AKT3).
5. AKT activates MTOR.

Variants
- 4233v3 (MET*)  MET amplification

Metabolites
- Phosphatidylinositol-3,4,5-trisphosphate (C05981)

Genes
- MET; MET proto-oncogene, receptor tyrosine kinase (GeneID 4233)
- GAB1; GRB2 associated binding protein 1 (GeneID 2549)
- PIK3CA; phosphatidylinositol-4,5-bisphosphate 3-kinase catalytic subunit alpha (GeneID 5290)
- PIK3CB; phosphatidylinositol-4,5-bisphosphate 3-kinase catalytic subunit beta (GeneID 5291)
- PIK3CD; phosphatidylinositol-4,5-bisphosphate 3-kinase catalytic subunit delta (GeneID 5293)
- AKT1; AKT serine/threonine kinase 1 (GeneID 207)
- AKT2; AKT serine/threonine kinase 2 (GeneID 208)
- AKT3; AKT serine/threonine kinase 3 (GeneID 10000)
- MTOR; mechanistic target of rapamycin kinase (GeneID 2475)

Network maps
- Gastric cancer (nt06261)
- PI3K signaling (cancer) (nt06214)

Pathways
- Gastric cancer (hsa05226)

Diseases
- Gastric cancer (H00018)

References
- Appleman LJ. MET signaling pathway: a rational target for cancer therapy. J Clin Oncol 29:4837-8 (2011) doi:10.1200/JCO.2011.37.7929
- Feng Y and Ma PC. Anti-MET targeted therapy has come of age: the first durable complete response with MetMAb in metastatic gastric cancer. Cancer Discov 1:550-4 (2011) doi:10.1158/2159-8290.CD-11-0289
- Kawakami H and Okamoto I. MET-targeted therapy for gastric cancer: the importance of a biomarker-based strategy. Gastric Cancer 19:687-95 (2016) doi:10.1007/s10120-015-0585-x
